The Large Conductance Mechanosensitive Ion Channel (MscL) Family (TC 1.A.22)

Transporter Classification Database family. Class 1: Channels/Pores; subclass 1.A: α-Type Channels.

MscL of E. coli has been extensively characterized, and limited functional studies have been performed on some of its homologues (Häse et al., 1995; Sukharev et al., 1996, 1999; Sukharev et al., 1999, 2001). The MscL protein of E. coli is 136 amino acyl residues in length and spans the membrane twice as α-helices (Blount et al., 1996a,b). It forms a homopentameric channel with ten TMSs (Blount et al., 1996a,b; Sukharev et al., 1999). The channel transports ions fairly nonspecifically with slight selectivity for cations over anions (Sukharev et al., 1994). Mechanosensitivity has been demonstrated for several MscL homologues using patch-clamp methodology (Blount et al., 1996a,b; Blount et al., 1997; Sukharev et al., 1996). It has been shown to release proteins such as thioredoxin during osmotic downshift (Ajouz et al., 1998). Expression of the E. coli mscL gene has been shown to protect Vibrio alginolyticus and Bacillus subtilis from cell lysis during osmotic downshift (Nakamaru et al., 1999; Hoffmann et al., 2008). Mutational loss of the hydrophobic interaction between membrane lipids and the periplasmic rim of the channel's funnel impairs the function of MscL, presumably by blocking channel opening (Yoshimura et al. 2004). Cyclodextrins can be used for structural and functional studies of mechanosensitive channels (Zhang et al. 2021). Structural elements in water and ion permeation through an MscL have been identified using molecular dynamics simulation (Naeini et al. 2022). Crea et al. 2022 used an azobenzene-derived lipid analogue to optically activate MscL. Such an approach allows photoactivation and control of cellular processes as complex as gravitropism and turgor sensing in plants, contractility of the heart, and sensing pain, hearing, and touch in animals. A variety of structurally distinct agonists have been shown bind to MscL directly, close to a transmembrane pocket that has been shown to have an important role in channel mechanical gating (Lane and Pliotas 2023).

A novel force transduction pathway from a tension sensor to the gate in the mechano-gating of an MscL channel has been considered (Sawada et al. 2023). Mutation at the tension sensor (F78N) in TMS2 caused decreased interaction of this residue not only with lipids, but also with a group of amino acids (Ile32-Leu36-Ile40) in the neighboring TMS1 helix, which resulted in an inefficient force transmission to the gate-constituting amino acids in TMS1. This change also induced a slight tilting of TMS1 towards the membrane plane and decreased the size of the channel pore at the gate, which seems to be the major mechanism for the inhibition of spontaneous opening of the double mutant channel. The newly identified interaction between the TMS2 (Phe78) and adjacent TMS1 (Ile32-Leu36-Ile40) helices seems to be an essential force transmitting mechanism for the stretch-dependent activation of MscL, given that substitution of any one of these four amino acids with Asn resulted in severe loss-of-function (Sawada et al. 2023). The transcriptomic profile of the mechanosensitive ion channelome in human cardiac fibroblasts revealed that (1) agrees with previously documented findings that all currently identified mechanosensitive channels play a significant and well recognized physiological function in elucidating the mechanosensitive characteristics of HCFs; (2) supports earlier preliminary reports that point to the most common expression of the TRP mechanosensitive family in HCFs; and (3) points to other new mechanosensitive channels (TRPC1, TRPC2, TWIK-2, TMEM16A, ASIC1, and ASIC3) (Mitrokhin et al. 2023).

MscL is gated by changes in bilayer deformation and by the membrane potential (Andersson et al. 2008). The structure of the MscL channel in membranes of varying thickness and curvature has been studied (Wang et al. 2018). Temperature-sensitive mutants have revealed aspects of the thermodynamic stability of the MscL structure (Owada et al. 2019). Membrane tension is not a mediator of long-range intracellular signaling, but local variations in tension mediate distinct processes in sub-cellular domains (Shi et al. 2018). Allosteric activation of MscL channels is triggered by lipid-mediated modification of mechanosensitive nano-pockets. Single-channel recordings have revealed a significant decrease in the pressure activation threshold of the modified channel and a sub-conducting state in the absence of applied tension (Kapsalis et al. 2019). Synergistic modes of regulation by lipid molecules in membrane tension-activated mechanosensitive MscL channels have been decribed and discussed (Wang et al. 2021). Hybrid-supported lipid bilayers (HSLBs) contain phospholipids and diblock copolymers. Manzer et al. 2021 used cell-free expression of MscL to assemble it with HSLB by either cotranslational integration of the protein into hybrid vesicles, followed by fusion of these proteoliposomes, or by preformation of a HSLB followed by the cell-free synthesis of the protein directly into the HSLB.

The three-dimensional structure of the M. tuberculosis MscL has been solved to 3.5 Å resolution, and the crystal structure has been shown to reflect that in the intact cell membrane (Chang et al., 1998; Perozo et al., 2001). This structure provided the basis for a model that explains gate opening and closing in response to membrane tension. Tension is proposed to expand the 10 TMS/5 subunit transmembrane barrel via the linker between the two TMSs [S1 (N-terminal) and M1 (C-terminal)]. S1 segments form a bundle when the channel is closed, and cross-linking between S1 segments prevents opening. S1 and M1 interact in the open channel, and cross-linking S1 to M1 impedes channel closing. The opening of MscL is accompanied by the disassociation of a carboxl-terminal protrusion and pore formation (Yoshimura et al., 2008). Phylogenetic, structural and functional analysis have been presented by Pivetti et al. (2003). How these channels may respond to change in the mechanical environment the lipid bilayer provides is discussed by Kung et al. (2010). Channel opening uses a helix-tilt mechanism and opens to a 2.8 nm diameter pore (Wang et al. 2014). Water may act as a 'lubricant' (softener) during TM1 helix elongation that may play a role in gating (Bavi et al. 2016).

Price et al. (2011) have demonstrated in vitro synthesis and oligomerization of the mechanosensitive channel, MscL, into functional ion channels. They showed that insertion requires YidC (2.A.9.3.1) but subsequent oligomerization to the functional pentamer occurs spontaneously. MscL acts as an 'emergency relief valve', protecting bacteria from lysis upon acute osmotic down-shock. MscL is reversibly and directly gated by changes in membrane tension. In the open state, MscL forms a non- selective 3 nS conductance channel which gates at tensions close to the lytic limit of the bacterial membrane. An earlier crystal structure at 3.5 A resolution of a pentameric MscL from Mycobacterium tuberculosis represented a closed-state or non-conducting conformation. MscL has a complex gating behaviour; it exhibits several intermediates between the closed and open states, including one putative non-conductive expanded state and at least three sub-conducting states. Liu et al. 2009 presented the crystal structure of a carboxy-terminal truncation mutant (Delta95-120) of MscL from Staphylococcus aureus (SaMscL(CDelta26)) at 3.8 A resolution. SaMscL(CDelta26) forms a tetrameric channel with both transmembrane helices tilted away from the membrane normal at angles close to that inferred for the open state, probably corresponding to a non-conductive but partially expanded intermediate state (Liu et al. 2009).

The MscL channel functions as a last-ditch emergency release valve, discharging cytoplasmic solutes upon decreases in the osmotic pressure. Opening this large gated pore allows passage of molecules up to 30 Å in diameter (Immadisetty et al. 2022). MscL undergoes large conformational changes and contains structural/functional themes that recur in higher organisms and help elucidate how other, structurally more complex, channels function. These features of MscL include (i) the ability to directly sense and respond to biophysical changes in the membrane, (ii) an alpha helix ('slide helix') or series of charges ('knot in a rope') at the cytoplasmic membrane boundary to guide transmembrane movements, and (iii) important subunit interfaces that, when disrupted, appear to cause the channel to gate inappropriately (Immadisetty et al. 2022). MscL may have medical applications: the modality of the MscL channel can be changed, suggesting its use as a triggered nanovalve in nanodevices, including those for drug targeting. The antibiotic streptomycin opens MscL and uses it as one of the primary paths to the cytoplasm.

Assembling transmembrane proteins on organic electronic materials is a promising approach to couple biological functions to electrical readouts. A biosensing device produced in such a way would enable both the monitoring and regulation of physiological processes and the development of new analytical tools to identify drug targets and new protein functionalities. Transmembrane proteins can be interfaced with bioelectronics through supported lipid bilayers (SLBs). Manzer et al. 2023 demonstrated that cell-free expression systems allow for the one-step integration of MscL into SLBs assembled on an organic conducting polymer, poly(3,4-ethylenedioxythiophene) polystyrenesulfonate (PEDOT:PSS). MscL adopts the correct orientation, remains mobile in the SLB, and is active on the polyelectrolyte surface using optical and electrical readouts (Manzer et al. 2023).

MscL, a homopentamer, is gated by membrane tension in the lipid bilayer alone. Each subunit has two TMSs, TMS1 and TMS2 connected by a periplasmic loop. The closed pore is lined by five TMS1 helices. The purified two halves of the protein each contain one TMS. They were introduced into artificial liposomes. The TMS2 moiety had no electrophysiological activity, whereas the TMS1 half formed channels, which were not affected by membrane tension and varied in conductance between 50 and 350 pS in 100 mM KCl (Park et al. 2004). Coreconstitution of the two halves yielded mechanosensitive channels having the same conductance as the native MscL (1500 pS), but exhibiting increased sensitivity to pressure. This confirms the current view on the functional role of the two helices in the MscL gating and emphasize the importance of helix-helix interactions for the assembly and functional properties of the channel protein.

The generalized transport reactions are:

(a) proteins (in) → proteins (out)

(b) ions (out) ions (in)

(c) osmolytes (in) osmolytes (out).